Il18r1: innate immunity interactions
Curated in InnateDB. Organism: Mus musculus.

Il18r1 interacts with Irf8 (physical association; Il18r1 dna). chromatin immunoprecipitation array, macrophage, ascites, PMID 21731497
Il18r1 physically interacts with Irak1 (physical interaction). coimmunoprecipitation, T cell, T-cell lymphoma cell, PMID 9514903